Ortholog: tumor necrosis factor receptor superfamily member EDAR
KEGG ortholog K05162
Symbol: EDAR

## Pathways
  Cytokine-cytokine receptor interaction (map04060)
  NF-kappa B signaling pathway (map04064)

## Diseases
  Ectodermal dysplasia, hair-nail type (H00649)
  Hypohidrotic ectodermal dysplasia (H00651)

## Functional classification
  KEGG Orthology (KO) > Brite Hierarchies > Protein families: signaling and cellular processes > Cytokine receptors
  Cytokine receptors > Tumor necrosis factor receptors > TNF receptor superfamily

## Genes in model organisms
  Homo sapiens (human): EDAR
  Mus musculus (house mouse): Edar
  Rattus norvegicus (rat): Edar
  Danio rerio (zebrafish): edar

## References
  Koppinen P et al. Signaling and subcellular localization of the TNF receptor Edar. Exp Cell Res 269:180-92 (2001) doi:10.1006/excr.2001.5331
  Monreal AW et al. Mutations in the human homologue of mouse dl cause autosomal recessive and dominant hypohidrotic ectodermal dysplasia. Nat Genet 22:366-9 (1999) doi:10.1038/11937
